Reaction: H(+) [side 1] + ADP [side 1] + L-lanthionine [side 1] + phosphate [side 1] = ATP [side 1] + L-lanthionine [side 2] + H2O [side 1]
Mass and charge balanced. Transport between compartments.
Compounds:
- H(+) (MNXM1; mnx:PROTON), H, charge 1, SMILES [H+]
- ADP (MNXM40333; chebi:456216), C10H12N5O10P2, charge -3, SMILES NC1=NC=NC2=C1N=CN2[C@@H]1O[C@H](COP(=O)([O-])OP(=O)([O-])[O-])[C@@H](O)[C@H]1O
- L-lanthionine (MNXM732707; chebi:178193), C6H12N2O4S, charge 0, SMILES [NH3+][C@@H](CSC[C@H]([NH3+])C(=O)[O-])C(=O)[O-]
- phosphate (MNXM9; chebi:43474), HO4P, charge -2, SMILES [H]OP(=O)([O-])[O-]
- ATP (MNXM3; chebi:30616), C10H12N5O13P3, charge -4, SMILES NC1=NC=NC2=C1N=CN2[C@@H]1O[C@H](COP(=O)([O-])OP(=O)([O-])OP(=O)([O-])[O-])[C@@H](O)[C@H]1O
- H2O (WATER; mnx:WATER), H2O, charge 0, SMILES [H]O[H]

The same reaction in each source database:
- MetaCyc: ATP [inside] + lanthionine [outside] + H2O [inside] => ADP [inside] + lanthionine [inside] + phosphate [inside] + H+ [inside]
- ModelSEED: H2O [inside] + ATP [inside] + Lanthionine [outside] = ADP [inside] + Phosphate [inside] + H+ [inside] + Lanthionine [inside]

Names: lanthionine transport via ABC system; LANTHabc
EC numbers: 7.4.2
Source identifiers: MetaCyc TRANS-RXN0-513, ModelSEED rxn05597
MetaNetX MNXR145412
